Pathway figure: Formulated structure of the radiolytic pathway and products of the novel extractant Et‐Tol‐DAPhen
Paper: Research on the degradation mechanism, product effects and optimization strategy of the tributyl phosphate solvent system in the PUREX process. Tian Lan, et al. Smart Mol. 2026 Mar;4(1). PMC13104137, F8
Candidate Homo sapiens genes, from OCR of the figure and alias matching: RP1, RP2, RP6, RP9

Caption: Formulated structure of the radiolytic pathway and products of the novel extractant Et‐Tol‐DAPhen.[78]
